Riboflavin biosynthesis in Streptococcus pneumoniae (strain 70585)

Class: Cofactor biosynthesis

Sub-pathway: riboflavin from 2-hydroxy-3-oxobutyl phosphate and 5-amino-6-(D-ribitylamino)uracil
Step 1 of 2: 6,7-dimethyl-8-ribityllumazine synthase, gene ribH (SP70585_0238), UniProt C1CAI5, EC 2.5.1.78
  (2S)-2-hydroxy-3-oxobutyl phosphate + 5-amino-6-(D-ribitylamino)uracil = 6,7-dimethyl-8-(1-D-ribityl)lumazine + phosphate + 2 H2O + H(+) [RHEA:26152]
  Function: Catalyzes the formation of 6,7-dimethyl-8-ribityllumazine by condensation of 5-amino-6-(D-ribitylamino)uracil with 3,4-dihydroxy-2-butanone 4-phosphate. This is the penultimate step in the biosynthesis of riboflavin.
  Evidence for the pathway: by sequence model
